Curated chemical-gene interactions, Comparative Toxicogenomics Database
Organism: Cavia porcellus

Effects on cell and tissue processes:
- the compound results in increased negative regulation of colon smooth muscle contraction, in Colon (PMID 7556392)

Compound: tryptamine (MeSH C030820)
